5 reactions in ModelSEED biochemistry, ordered through shared intermediates.

1. L-Serine + H+ => CO2 + Aminoethanol
  RXN-5641.c, rxn24108; EC 4.1.1.-; dG'0 -3.1 +/- 0.9 kcal/mol (Group contribution)
2. ATP + Aminoethanol <=> ADP + H+ + Phosphoethanolamine
  ATP:ethanolamine O-phosphotransferase, rxn01071; EC 2.7.1.82
3. CTP + H+ + Phosphoethanolamine <=> PPi + CDPethanolamine
  CTP:ethanolamine-phosphate cytidylyltransferase, rxn01479; EC 2.7.7.14; dG'0 0.5 +/- 0.0 kcal/mol (openTECR)
4. CDPethanolamine + 1,2-Diacyl-sn-glycerol <=> CMP + H+ + L-1-PHOSPHATIDYL-ETHANOLAMINE
  phosphorylethanolamine-glyceride transferase, rxn19681; EC 2.7.8.1
5. CDPethanolamine + 1,2-dipalmitoylglycerol <=> CMP + H+ + 1,2-dipalmitoyl-phosphatidyl-ethanolamine
  phosphorylethanolamine-glyceride transferase, rxn36716; EC 2.7.8.1

These steps belong to the MetaCyc pathway phosphatidylethanolamine biosynthesis II.
Classes: Phosphatidylethanolamine Biosynthesis; Phospholipid Biosynthesis; Fatty Acid and Lipid Biosynthesis
Contained in: superpathway of phospholipid biosynthesis II (plants)